MNXR174527: Mg2+-ATPase

Reaction: H(+) [side 1] + ADP [side 1] + 1,2-distearoyl-sn-glycero-3-phosphoserine [side 2] + phosphate [side 1] = ATP [side 1] + 1,2-distearoyl-sn-glycero-3-phosphoserine [side 1] + H2O [side 1]
Mass and charge balanced. Transport between compartments.
Compounds:
- H(+) (MNXM1; mnx:PROTON), H, charge 1, SMILES [H+]
- ADP (MNXM40333; chebi:456216), C10H12N5O10P2, charge -3, SMILES NC1=NC=NC2=C1N=CN2[C@@H]1O[C@H](COP(=O)([O-])OP(=O)([O-])[O-])[C@@H](O)[C@H]1O
- 1,2-distearoyl-sn-glycero-3-phosphoserine (MNXM740001; chebi:84519), C42H82NO10P, charge 0, SMILES CCCCCCCCCCCCCCCCCC(=O)OC[C@H](COP(=O)(O)OC[C@H](N)C(=O)O)OC(=O)CCCCCCCCCCCCCCCCC
- phosphate (MNXM9; chebi:43474), HO4P, charge -2, SMILES [H]OP(=O)([O-])[O-]
- ATP (MNXM3; chebi:30616), C10H12N5O13P3, charge -4, SMILES NC1=NC=NC2=C1N=CN2[C@@H]1O[C@H](COP(=O)([O-])OP(=O)([O-])OP(=O)([O-])[O-])[C@@H](O)[C@H]1O
- H2O (WATER; mnx:WATER), H2O, charge 0, SMILES [H]O[H]
EC numbers: 3.6.3.1 (Transferred entry: 7.6.2.1)

The same reaction in each source database:
- ModelSEED rxn18199 (Mg2+-ATPase; 3.6.3.1-RXN.ce.metaexp.CPD-12816_CPD-12816; ATP phosphohydrolase (phospholipid-flipping); aminophospholipid-transporting ATPase; flippase; phospholipid-translocating ATPase): H2O [inside] + ATP [inside] + phosphatidylserine (dioctadecanoyl, n-C18:0) [inside] = ADP [inside] + Phosphate [inside] + H+ [inside] + phosphatidylserine (dioctadecanoyl, n-C18:0) [outside]
